Relations of Homo sapiens LUZP2 in Comparative Toxicogenomics Database, through Pathway Commons

LUZP2 is affected by S-(1,2-dichlorovinyl)-L-cysteine [PMID 35811015]; aflatoxin B1 [PMID 22100608, 27153756]; benzo[a]pyrene [PMID 27901495]; bis(2-ethylhexyl) phthalate [PMID 31163220]; calcitriol [PMID 21592394]; clothianidin [PMID 31626844]; lipopolysaccharide [PMID 35811015]; sodium arsenite [PMID 25879800]; testosterone [PMID 21592394].